msx3 (ZFIN:ZDB-GENE-980526-306)
GO-CAM causal activity model. Organism: Danio rerio.

Annotated activities:
- msx3 acts causally upstream of or within otic placode formation [genetic interaction: PMID 16631154]